Ortholog: anthocyanidin 3-O-glucoside 2'''-O-xylosyltransferase
KEGG ortholog K17193
Symbol: UGT79B1
EC: 2.4.2.51

Reactions catalysed
- Pelargonidin 3-O-glucoside + UDP-D-xylose <=> Pelargonidin 3-O-beta-D-sambubioside + UDP (R10290)
- Cyanidin 3-O-glucoside + UDP-D-xylose <=> Cyanidin 3-O-beta-D-sambubioside + UDP (R10291)
- Delphinidin 3-O-glucoside + UDP-D-xylose <=> Delphinidin 3-O-beta-D-sambubioside + UDP (R10292)

Pathways
- Anthocyanin biosynthesis (map00942)

Functional classification
- KEGG Orthology (KO) > Brite Hierarchies > Protein families: metabolism > Glycosyltransferases
- Enzymes > 2. Transferases > 2.4  Glycosyltransferases > 2.4.2  Pentosyltransferases > 2.4.2.51  anthocyanidin 3-O-glucoside 2'''-O-xylosyltransferase
- Glycosyltransferases > Others > Hydrophobic molecule
- Glycosyltransferase reactions [br08203.html] > Xylosyltransferase reactions

Genes in model organisms
- Arabidopsis thaliana (thale cress): UF3GT

Cross-references
- CAZy: GT1

References
- Yonekura-Sakakibara K et al. Two glycosyltransferases involved in anthocyanin modification delineated by transcriptome independent component analysis in Arabidopsis thaliana. Plant J 69:154-67 (2012) doi:10.1111/j.1365-313X.2011.04779.x
